Reaction: NADH + H(+) + 16-oxoresolvin D2 = resolvin D2 + NAD(+)
Mass and charge balanced.
Compounds:
- NADH (MNXM10; chebi:57945), C21H27N7O14P2, charge -2, SMILES NC(=O)C1=CN([C@@H]2O[C@H](COP(=O)([O-])OP(=O)([O-])OC[C@H]3O[C@@H](N4C=NC5=C4N=CN=C5N)[C@H](O)[C@@H]3O)[C@@H](O)[C@H]2O)C=CC1
- H(+) (MNXM1; mnx:PROTON), H, charge 1, SMILES [H+]
- 16-oxoresolvin D2 (MNXM745283; chebi:137498), C22H29O5, charge -1, SMILES CC/C=C\C[C@H](O)C(=O)/C=C/C=C/C=C\C=C\[C@@H](O)C/C=C\CCC(=O)[O-]
- resolvin D2 (MNXM740390; chebi:133367), C22H31O5, charge -1, SMILES CC/C=C\C[C@H](O)[C@H](O)/C=C/C=C/C=C\C=C\[C@@H](O)C/C=C\CCC(=O)[O-]
- NAD(+) (MNXM8; chebi:57540), C21H26N7O14P2, charge -1, SMILES NC(=O)C1=CC=C[N+]([C@@H]2O[C@H](COP(=O)([O-])OP(=O)([O-])OC[C@H]3O[C@@H](N4C=NC5=C4N=CN=C5N)[C@H](O)[C@@H]3O)[C@@H](O)[C@H]2O)=C1

The same reaction in each source database:
- MetaCyc: resolvin D2 + NAD+ => 16-dehydro-resolvin D2 + NADH + H+
- Rhea: resolvin D2 + NAD(+) = 16-oxoresolvin D2 + NADH + H(+)

Names: 15-hydroxyprostaglandin dehydrogenase (NAD(+))
EC numbers: 1.1.1.141 (15-hydroxyprostaglandin dehydrogenase (NAD(+)))
Source identifiers: MetaCyc RXN-22271, Rhea 53588
MetaNetX MNXR170094
